Pathway figure: Epidermal growth factor (EGF-EGFR) signalling pathway in hepatocellular carcinoma (HCC) inflammatory microenvironment
Paper: The role of EGF-EGFR signalling pathway in hepatocellular carcinoma inflammatory microenvironment. Peixin Huang, et al. J Cell Mol Med. 2014 Feb;18(2):218-230. PMC3930409, F10
Candidate Homo sapiens genes, from OCR of the figure and alias matching: EGF, CXCL5, CXCL8, CXCR2, EGFR

Caption: The role of epidermal growth factor (EGF-EGFR) signalling pathway in hepatocellular carcinoma (HCC) inflammatory microenvironment. The role of EGF-EGFR signalling pathway in the department of inflammatory microenvironment of HCC. HCC cells per se could produce inflammatory factors such as CXCL5 and CXCL8, probably responsible for the recruitment of leucocytes and HCC metastasis. EGF may act as an initiator factor to facilitate the transforming process of tumour cells from low metastatic potential into high metastatic potential, associated with the regulation of tumour progression. The potential mechanism indicated from the present study is that EGF may combine with its receptor EGFR to initiate the downstream of PI3K and Erk signal pathway and contribute to HCC proliferation, migration and production of inflammatory cytokines. HCC-produced inflammatory cytokines further form dynamic networks in tumour microenvironment and interact with each other. CXCR2 as the co-receptor of CXCL5 and CXCL8 probably have the cross-talk with EGFR. CXCL5 and IL-8 may further regulate the inflammatory microenvironment by combing with CXCR2.
